Compound: 4-Hydroxy-5-methyl-2-methylenefuran-3(2H)-one
KEGG compound C20718

## Reactions
- 4-Hydroxy-2,5-dimethylfuran-3(2H)-one + NADP+ <=> 4-Hydroxy-5-methyl-2-methylenefuran-3(2H)-one + NADPH + H+ (R10593, EC 1.3.1.105)
